Pathway: chlorophyll biosynthesis (light-independent)
Organism: Trichormus variabilis (strain ATCC 29413 / PCC 7937) (Anabaena variabilis)

Class: Porphyrin-containing compound metabolism

Member: Light-independent protochlorophyllide reductase subunit B, gene chlB (Ava_3466), UniProt Q3M7G3, EC 1.3.7.7
  chlorophyllide a + oxidized 2[4Fe-4S]-[ferredoxin] + 2 ADP + 2 phosphate = protochlorophyllide a + reduced 2[4Fe-4S]-[ferredoxin] + 2 ATP + 2 H2O [RHEA:28202]
  Cofactors: [4Fe-4S] cluster
  Function: Component of the dark-operative protochlorophyllide reductase (DPOR) that uses Mg-ATP and reduced ferredoxin to reduce ring D of protochlorophyllide (Pchlide) to form chlorophyllide a (Chlide). This reaction is light-independent. The NB-protein (ChlN-ChlB) is the catalytic component of the complex.
  Evidence for the pathway: by sequence model
Member: Light-independent protochlorophyllide reductase iron-sulfur ATP-binding protein, gene chlL (Ava_2332), UniProt Q3MAN6, EC 1.3.7.7
  chlorophyllide a + oxidized 2[4Fe-4S]-[ferredoxin] + 2 ADP + 2 phosphate = protochlorophyllide a + reduced 2[4Fe-4S]-[ferredoxin] + 2 ATP + 2 H2O [RHEA:28202]
  Cofactors: [4Fe-4S] cluster
  Evidence for the pathway: by sequence model
Member: Light-independent protochlorophyllide reductase subunit N, gene chlN (Ava_2330), UniProt Q3MAN8, EC 1.3.7.7
  chlorophyllide a + oxidized 2[4Fe-4S]-[ferredoxin] + 2 ADP + 2 phosphate = protochlorophyllide a + reduced 2[4Fe-4S]-[ferredoxin] + 2 ATP + 2 H2O [RHEA:28202]
  Cofactors: [4Fe-4S] cluster
  Evidence for the pathway: by sequence model
